Data on one enzyme class from the literature (BRENDA) (part 4 of 7)
Reaction: ATP + 1-phosphatidyl-1D-myo-inositol = ADP + 1-phosphatidyl-1D-myo-inositol 4-phosphate
Reaction and mechanism in Saccharomyces cerevisiae: ATP + 1-phosphatidyl-1D-myo-inositol = ADP + 1-phosphatidyl-1D-myo-inositol 4-phosphate (sequential bi-bi reaction mechanism. Phosphatidylinositol binds prior to ATP, and phosphatidylinositol 4-phosphate is the first product released in the reaction) [Carman 1992]; ATP + 1-phosphatidyl-1D-myo-inositol = ADP + 1-phosphatidyl-1D-myo-inositol 4-phosphate (sequential reaction mechanism) [Nickels 1992, Belunis 1988]
Natural substrates and products in Saccharomyces cerevisiae: ATP + 1-phosphatidyl-1D-myo-inositol -> ADP + 1-phosphatidyl-1D-myo-inositol 4-phosphate (Stt4p activity is required for maintenance of vacuole morphology, cell wall integrity, and actin cytoskeleton organization. In contrast Pik1p is essential for normal secretion, Golgi and vacuole membrane dynamics and endocytosis) [Audhya 2000]; ATP + 1-phosphatidyl-1D-myo-inositol -> ADP + 1-phosphatidyl-1D-myo-inositol 4-phosphate (the enzyme plays a role in endocytic or exocytic pathways) [Shelton 2003]; ATP + 1-phosphatidyl-1D-myo-inositol -> ADP + 1-phosphatidyl-1D-myo-inositol 4-phosphate [Dumaresq-Doiron 2010, Altan-Bonnet 2012, Graham 2011, Daboussi 2017]; Lsb6p binds Las17p, a homologue of the mammalian Wiscott-Aldrich syndrome protein, and WASP [Altan-Bonnet 2012]
Substrates and products in Saccharomyces cerevisiae: ATP + 1-phosphatidyl-1D-myo-inositol -> ADP + 1-phosphatidyl-1D-myo-inositol 4-phosphate [Carman 1992, McKenzie 1983, Flanagan 1992, Nickels 1992, Buxeda 1991, Audhya 2000, Shelton 2003, Strahl 2007]; ATP + 1-phosphatidyl-1D-myo-inositol <=> ADP + 1-phosphatidyl-1D-myo-inositol 4-phosphate (reverse reaction is facored in vitro) [Belunis 1988]; ATP + 1-phosphatidyl-1D-myo-inositol <=> ADP + 1-phosphatidyl-1D-myo-inositol 4-phosphate [Balla 2006]
Cofactors in Saccharomyces cerevisiae: ATP [Strahl 2007, Balla 2006, Dumaresq-Doiron 2010, Altan-Bonnet 2012, Graham 2011]; frequenin 1 (required for optimal activity of Pik1) [Strahl 2005]
Metals and ions in Saccharomyces cerevisiae: Mg2+ (required) [Carman 1992, Dumaresq-Doiron 2010, Altan-Bonnet 2012, Graham 2011]; Mg2+ (dependent on, maximal activity at 10 mM) [McKenzie 1983]; Mg2+ (dependent on 10 mM Mg2+) [Nickels 1992]; Mn2+ (0.5 mM can substitute for Mg2+) [Nickels 1992]; Mg2+ (dependent on) [Belunis 1988]; Mn2+ (can not substitute for Mg2+) [Belunis 1988]; no direct effect by Ca2+ [Balla 2006]
Activators (+) in Saccharomyces cerevisiae: sodium cholate (stimulates 3.8fold at 14 mM) [McKenzie 1983]; Triton X-100 (stimulates) [Flanagan 1992]; yeast frequenin (2fold increase of activity at 0.05 mM) [Strahl 2007]; Triton X-100 [Balla 2006]; RAB1 (activates PI4KIIIalpha and stimulates the production of phosphatidylinositol 4-phosphate at the Golgi) [Dumaresq-Doiron 2010]
Inhibitors (-) in Saccharomyces cerevisiae: 8-bromo-ATP (no effect of enzyme activity in absence of spermidine, rather potent inhibitor in presence of stimulating amounts of spermidine) [Carman 1992]; Ca2+ [Carman 1992, Balla 2006]; heparin [Carman 1992]; N6-dimethylamine-adenosine 5'-triphosphate (no effect of enzyme activity in absence of spermidine, rather potent inhibitor in presence of stimulating amounts of spermidine) [Carman 1992]; F- [McKenzie 1983]; K+ [McKenzie 1983]; Li+ [McKenzie 1983]; Na+ [McKenzie 1983]; adenosine (10 mM, 30% inhibition; no inhibition) [Flanagan 1992]; ADP (5 mM, 90% inhibition) [Flanagan 1992]; ATPgammaS (5 mM 90% inhibition) [Flanagan 1992]; phosphate (20 mM, 50% inhibition) [Flanagan 1992]; Ca2+ (IC50: 5.6 mM) [Nickels 1992]; HgCl2 (5 mM, complete inhibition) [Nickels 1992]; MgADP- (IC50: 0.5 mM) [Nickels 1992]; NEM (5 mM, complete inhibition) [Nickels 1992]; PCMB (5 mM, complete inhibition) [Nickels 1992]; Ca2+ (10 mM, 50% inhibition) [Belunis 1988]; Hg2+ [Belunis 1988]; NEM [Belunis 1988]; adenosine (IC50: 0.15 mM) [Shelton 2003]; insensitive to inhibition by wortmannin [Shelton 2003]; adenosine (inhibits in the millimolar range) [Balla 2006]; Ly-294002 (IC50: 0.05-0.1 mM; IC50: 0.1 mM) [Balla 2006]; insensitive to wortmannin and LY-294002 [Balla 2006]; Phenylarsine oxide (IC50: 0.001-0.005 mM; IC50: 0.03 mM; IC50: above 0.1 mM) [Balla 2006]; Wortmannin (IC50: 0.05-0.3 mM; IC50: 50-300 nM) [Balla 2006]; LY294002 [Dumaresq-Doiron 2010]; PAO (inhibitor of type III PI4Ks, with greater specificity for PI4KIIIalpha than for PI4KIIIbeta) [Dumaresq-Doiron 2010]; Wortmannin (inhibitor of type III PI4Ks) [Dumaresq-Doiron 2010]
Ki in Saccharomyces cerevisiae: 0.01-0.07 mM for adenosine [Balla 2006]
IC50 in Saccharomyces cerevisiae: 0.5 mM for MgADP- (IC50: 0.5 mM) [Nickels 1992]; 5.6 mM for Ca2+ (IC50: 5.6 mM) [Nickels 1992]; 0.15 mM for adenosine (IC50: 0.15 mM) [Shelton 2003]; 0.00005-0.0003 mM for Wortmannin (IC50: 50-300 nM) [Balla 2006]; 0.001-0.005 mM for Phenylarsine oxide (IC50: 0.001-0.005 mM) [Balla 2006]; 0.03 mM for Phenylarsine oxide (IC50: 0.03 mM) [Balla 2006]; 0.05-0.1 mM for Ly-294002 (IC50: 0.05-0.1 mM) [Balla 2006]; 0.05-0.3 mM for Wortmannin (IC50: 0.05-0.3 mM) [Balla 2006]; 0.1 mM for Ly-294002 (IC50: 0.1 mM) [Balla 2006]; 0.1 mM for Phenylarsine oxide (IC50: above 0.1 mM) [Balla 2006]
KM in Saccharomyces cerevisiae: 0.3-0.5 mM for ATP [Carman 1992]; 0.071 mM for phosphatidylinositol (pH 8.5, 30°C) [McKenzie 1983]; 0.21 mM for ATP (pH 8.5, 30°C) [McKenzie 1983]; 0.05 mM for phosphatidylinositol (pH 7.5, 34°C) [Flanagan 1992]; 0.1 mM for ATP (pH 7.5, 34°C) [Flanagan 1992]; 0.36 mM for ATP (pH 7.0, 30°C) [Nickels 1992]; 0.36 mM for ATP (ATP in form of MgATP2-) [Nickels 1992]; kinetic analysis using Triton X-100/phosphatidylinostitol-mixed micelles [Buxeda 1991]; 0.07 mM for phosphatidylinositol (pH 8.0, 30°C) [Belunis 1988]; 0.3 mM for ATP (pH 8.0, 30°C) [Belunis 1988]; 0.3 mM for ATP (ATP in form of MgATP2-) [Belunis 1988]; 0.266 mM for ATP [Shelton 2003]; 0.01-0.05 mM for ATP [Balla 2006]; 0.02-0.06 mM for 1-phosphatidyl-1D-myo-inositol [Balla 2006]; 0.1 mM for 1-phosphatidyl-1D-myo-inositol [Balla 2006]; 0.4 mM for ATP [Balla 2006]; 0.7 mM for ATP [Balla 2006]
kcat in Saccharomyces cerevisiae: 2.77 s-1 for ATP [Carman 1992]; 2.77 s-1 for 1-phosphatidyl-1D-myo-inositol [Carman 1992]; 2.77 s-1 for ATP (pH 8.0, 30°C) [Belunis 1988]; 2.77 s-1 for 1-phosphatidyl-1D-myo-inositol (pH 8.0, 30°C) [Belunis 1988]
Specific activity in Saccharomyces cerevisiae: 4.75 µmol/min/mg [Carman 1992]; 0.0933 µmol/min/mg [McKenzie 1983]; 4.3 µmol/min/mg [Flanagan 1992]; 5.08 µmol/min/mg [Nickels 1992]
Function in Saccharomyces cerevisiae: malfunction (depletion of PIK1 results in a subsequent loss of intracellular 1-phosphatidyl-1D-myo-inositol 4-phosphate, and loss of Pik1 induces elongated growth, because knockdown of PIK1 results in the constitutive activation of Kss1, which subsequently drives elongated growth) [Cappell 2011]; physiological function (Pik1, a phosphatidylinositol 4-kinase that localizes primarily to the Golgi, is required for proper pheromone signaling acting independently of Ste5, overview. It also regulates MAP kinase specificity but does so independently of Ste5. Pik1 is required for full activation of the MAP kinases Fus3 and Hog1 and represses activation of Kss1. Pik1 likely regulates Ste11 and Ste50, components shared by all three MAP kinase pathways, through their interaction with the scaffold protein Opy2. Pik1 acts as a regulator of signaling specificity functioning at endomembranes rather than at the plasma membrane. Pik1 is required for full Fus3 activation and inhibits Kss1 activation. Pik1 acts via Ste11 or a pathway component downstream of Ste11, overview) [Cappell 2011]; malfunction (mitophagy is defective in the absence of Pik1 activity, and Atg9 and Atg27 trafficking is defective in the pik1 mutant. Because Pik1 functions at the late Golgi, the defect in Atg93GFP localization to the phagophore assembly site reflects accumulation of this protein in the trans-Golgi network) [Wang 2012]; physiological function (PtdIns 4-kinase Pik1 is involved in Atg9 trafficking through the Golgi and is involved in both nonselective and selective types of autophagy, overview. The Golgi-localized Pik1 is essential for secretory vesicle exit from the trans-Golgi network. The plasma membrane-localized Stt4 is involved in the Slt2 MAP kinase cascade and is required for autophagy. Isozymes Pik1 and Stt4 are responsible for the synthesis of the majority of cellular PtdIns4P, while isozyme Lsb6 is not essential) [Wang 2012]; malfunction (Inhibitors of phosphatidylinositol 4-phosphate synthesis or depletion of PI4KIIIalpha, a phosphatidylinositol 4-kinase localized to the endoplasmic reticulum and Golgi, prevents the recruitment of GBF1 to Golgi membranes) [Dumaresq-Doiron 2010]; physiological function (phosphatidylinositol 4-phosphate, synthesized by phosphatidylinositol 4-kinase isozyme PI4KIIIalpha, is required for recruitment of the guanine nucleotide exchange factor GBF1 to Golgi membranes, where it is bound and activates Arf1. Activated Arf1 is required for formation of trafficking vesicles in the Golgi apparatus, overview. Rab1 contributes to the specificity and timing of GBF1 recruitment by activating PI4KIIIalpha) [Dumaresq-Doiron 2010]
Function in Saccharomyces cerevisiae: physiological function (Stt4p supplies PtdIns(4,5)P2 for the plasma membrane, regulates Pkc1 pathways and sphingolipid synthesis, and is required for cell wall integrity, Stt4p controls mitotic checkpoints. Pik1p is essentially required for late Golgi to plasma membrane secretion, and involved in cytokinesis and translation.Lsb6p can partially reverse Stt4p but not Pik1p defects, and regulates actin binding and movements of endosomes. Phosphatidylinositide 4-phosphate lipids are involved in viral replications. They can be used as replication platforms in the host membranes that are hijacked by RNA viruses including the endoplasmic reticulum, Golgi apparatus, trans-Golgi network, endosomes, plasma membrane and mitochondrial outer membrane. Viral replication machinery is assembled on these platforms as a supramolecular complex and PtdIns4P lipids regulate viral RNA synthesis, detailed overview. Throughout infection, the viral replication membrane platforms contain high levels of the host enzyme Pik1p, that generates PtdIns4P at these membranes) [Altan-Bonnet 2012]; metabolism (regulation of the Golgi system and 1-phosphatidyl-1D-myo-inositol 4-phosphate levels involving the enzyme, overview) [Graham 2011]; nuclear accumulation of Pik1 is promoted by nutrient, e.g. glucose, deprivation, a condition that also results in the release of PI4K effectors from Golgi membranes and slowing of the rate of secretion [Graham 2011]; physiological function (phosphatidylinositol 4-kinases regulate vesicle mediate export from the Golgi apparatus via phosphatidylinositol 4-phosphate binding effector proteins that control vesicle budding reactions and regulate membrane dynamics. Function of phosphatidylinositol 4-phosphate at the Golgi Membrane biogenesis and lipid homeostasis) [Graham 2011]
Localisation in Saccharomyces cerevisiae: membrane (associated) [McKenzie 1983, Nickels 1992]; microsome [McKenzie 1983]; soluble [Flanagan 1992]; membrane (vacuolar) [Shelton 2003]; plasma membrane [Shelton 2003, Balla 2006, Altan-Bonnet 2012]; endosome [Chang 2005, Altan-Bonnet 2012]; cytosol [Strahl 2005]; Golgi apparatus [Strahl 2005, Balla 2006, Altan-Bonnet 2012]; nucleus [Strahl 2005]; Golgi apparatus (isozyme Pik1) [Cappell 2011]; Golgi membrane (isozyme Pik1) [Cappell 2011]; membrane (isozyme Pik1) [Cappell 2011]; Golgi apparatus (PtdIns 4-kinase Pik1) [Wang 2012]; nucleus (PtdIns 4-kinase Pik1) [Wang 2012]; plasma membrane (PtdIns 4-kinase Stt4) [Wang 2012]; endoplasmic reticulum (PI4KIIIalpha) [Dumaresq-Doiron 2010]; Golgi apparatus (PI4KIIIalpha) [Dumaresq-Doiron 2010]; endoplasmic reticulum [Altan-Bonnet 2012]; mitochondrial outer membrane [Altan-Bonnet 2012]; trans-Golgi network [Altan-Bonnet 2012, Daboussi 2017]; endoplasmic reticulum (at Golgi-endoplasmic reticulum contact points) [Graham 2011]; Golgi apparatus (at Golgi-endoplasmic reticulum contact points) [Graham 2011]; membrane [Graham 2011]; nucleus (Pik1 shuttles through the nucleus. Nuclear accumulation of Pik1 is promoted by nutrient, e.g. glucose, deprivation, a condition that also results in the release of PI4K effectors from Golgi membranes and slowing of the rate of secretion) [Graham 2011]
Post-translational modification in Saccharomyces cerevisiae: phosphoprotein (yeast Pik1 is phosphorylated by a protein kinase, phosphorylation promotes dissociation of Pik1 from Golgi membranes and association with the 14-3-3 proteins Bmh1 and Bmh2 in the cytosol) [Graham 2011]
Variants in Saccharomyces cerevisiae: deletion mutant Pik1-(DELTA16-833) has no enzymatic activity [Strahl 2007]; D387A (no activity) [Chang 2005]; D413A (no activity) [Chang 2005]; K192M (no activity) [Chang 2005]; N392A (no activity) [Chang 2005]; depletion of isozymes PI4KIIIalpha and PI4KIIIbeta using siRNA, depletion of PI4KIIIalpha prevents the recruitment of GBF1 to Golgi membranes,phenotypes, overview [Dumaresq-Doiron 2010]
Subunits in Saccharomyces cerevisiae: x * 45000, on storage the enzyme degrades to MW 30000 Da and 35000 Da but retains full activity, SDS-PAGE [Carman 1992]; x * 125000, SDS-PAGE [Flanagan 1992]; x * 55000, SDS-PAGE [Nickels 1992]; x * 35000, SDS-PAGE [Belunis 1988]; domain organization of PI4Ks: Lsb6p with two catalytic domians, one of which including a Cys-rich region, and Pik1p with LKU domain, Fq, hom2, and catalytic domain, and Stt4p with Pro-rich domain, lipid kinase unique domain, pleckstrin homology domain, and catalytic domain, overview [Altan-Bonnet 2012]
Molecular weight in Saccharomyces cerevisiae: 45000 Da (x * 45000, on storage the enzyme degrades to MW 30000 Da and 35000 Da but retains full activity, SDS-PAGE) [Carman 1992]; 125000 Da (x * 125000, SDS-PAGE) [Flanagan 1992]; 55000 Da (x * 55000, SDS-PAGE) [Nickels 1992]; 35000 Da (x * 35000, SDS-PAGE) [Belunis 1988]; 120000 Da [Strahl 2005]; 54000 Da (calculated from amino acid sequence) [Balla 2006]; 55000 Da (calculated from amino acid sequence) [Balla 2006]; 92000 Da (calculated from amino acid sequence) [Balla 2006]; 230000 Da (calculated from amino acid sequence) [Balla 2006]
pH optimum in Saccharomyces cerevisiae: 8 [Carman 1992]; 8.5 [McKenzie 1983]; 7 [Nickels 1992]
pH range in Saccharomyces cerevisiae: 6-9 (active from pH 6.0 to pH 9.0 with Tris maleate buffer) [McKenzie 1983]; 6-9.5 (pH 6.0: about 75% of maximal activity, pH 9.5: about 60% of maximal activity) [Nickels 1992]
Temperature optimum in Saccharomyces cerevisiae: 30 °C [Nickels 1992]; 40 °C [Belunis 1988]
Temperature range in Saccharomyces cerevisiae: 20-40 °C (20°C: about 65% of maximal activity, 40°C: about 65% of maximal activity) [Nickels 1992]; 20-50 °C (20°C: about 20% of maximal activity, 50°C: about 15% of maximal activity) [Belunis 1988]
Thermal stability in Saccharomyces cerevisiae: 30 °C (labile above) [Carman 1992]; 30 °C (unstable above) [Nickels 1992, Belunis 1988]; 40 °C (t1/2: 2.1 min) [Nickels 1992]; 60 °C (10 min, complete inactivation) [Nickels 1992]; 50 °C (20 min, complete inactivation) [Belunis 1988]
Storage in Saccharomyces cerevisiae: -80°C, about 50% loss of activity after 2 weeks [McKenzie 1983]; 8°C, 30% loss of activity after 4 h [McKenzie 1983]; -80°C, purified enzyme is completely stable for at least 2 months [Belunis 1988]
Cloning in Saccharomyces cerevisiae: expression in Sf9 cells [Shelton 2003]; expressed in Escherichia coli strain DH5alpha [Strahl 2005]; recombinant expression and co-localization of fluorescent-labeled GBF1 with the fluorescent-labeled PI4KIIIalpha in COS-7 cells [Dumaresq-Doiron 2010]
Purification in Saccharomyces cerevisiae: partial [McKenzie 1983]; Ni2+-nitrilotriacetate resin affinity chromatography [Strahl 2007]; glutathione-Sepharose column chromatography [Daboussi 2017]
Renaturation in Saccharomyces cerevisiae: dialysis against 4 liters of 25 mM sodium acetate (pH 5.0) [Strahl 2007]
Natural substrates and products in Plasmodium falciparum: ATP + 1-phosphatidyl-1D-myo-inositol -> ADP + 1-phosphatidyl-1D-myo-inositol 4-phosphate [Fienberg 2020, Sternberg 2020, Kandepedu 2018]
Metals and ions in Plasmodium falciparum: Mg2+ (10 mM used in assay conditions) [Sternberg 2020]
Inhibitors (-) in Plasmodium falciparum: (1'R)-2'-acetyl-N-(2-fluorophenyl)-1'-(hydroxymethyl)-7'-methoxy-1',2',3',9'-tetrahydrospiro[piperidine-4,4'-pyrido[3,4-b]indole]-1-carboxamide (BRD73842) [Fienberg 2020, Kandepedu 2018]; (1R)-3-[3-[8-(pyridin-4-yl)-1,5-naphthyridin-2-yl]benzene-1-sulfonyl]cyclopentan-1-ol [Fienberg 2020]; (3-aminopyrrolidin-1-yl)(4-[5-amino-6-[6-(trifluoromethyl)pyridin-3-yl]pyrazin-2-yl]phenyl)methanone [Fienberg 2020]; (4-[3-[4-(methanesulfonyl)phenyl]imidazo[1,2-b]pyridazin-6-yl]phenyl)(piperazin-1-yl)methanone [Fienberg 2020]; (4-[5-amino-6-[4-(trifluoromethyl)phenyl]pyrazin-2-yl]phenyl)(3-hydroxypyrrolidin-1-yl)methanone [Fienberg 2020]; (4-[5-amino-6-[4-(trifluoromethyl)phenyl]pyrazin-2-yl]phenyl)(piperazin-1-yl)methanone [Fienberg 2020]; (4-[5-amino-6-[4-(trifluoromethyl)phenyl]pyrazin-2-yl]phenyl)[(3R)-3-hydroxypyrrolidin-1-yl]methanone [Fienberg 2020]; (4-[5-amino-6-[4-(trifluoromethyl)phenyl]pyrazin-2-yl]phenyl)[(3S)-3-hydroxypyrrolidin-1-yl]methanone [Fienberg 2020]; (4-[5-amino-6-[6-(trifluoromethyl)pyridin-3-yl]pyrazin-2-yl]phenyl)(piperazin-1-yl)methanone [Fienberg 2020]; (4-[6-[3-(methanesulfonyl)phenyl]imidazo[1,2-b]pyridazin-3-yl]phenyl)(piperazin-1-yl)methanone [Fienberg 2020]; 2-ethoxy-6'-methoxy-5-[4-(methylsulfonyl)phenyl]-3,3'-bipyridine [Fienberg 2020]; 2-iodo-6'-methoxy-5-[4-(methylsulfonyl)phenyl]-3,3'-bipyridine [Fienberg 2020]; 2-[3-(phenylsulfanyl)phenyl]-8-(pyridin-4-yl)-1,5-naphthyridine [Fienberg 2020]; 2-[8-(pyridin-4-yl)-1,5-naphthyridin-2-yl]benzenesulfonamide [Fienberg 2020, Kandepedu 2018]; 2-[[7-(3,4-dimethoxyphenyl)quinoxalin-2-yl]amino]-N-methylacetamide (BQR695) [Fienberg 2020, Kandepedu 2018]; 3-(1-methyl-1H-benzimidazol-5-yl)-6-[3-(propane-2-sulfonyl)phenyl]imidazo[1,2-b]pyridazine [Fienberg 2020]; 3-(6-methoxypyridin-3-yl)-5-[4-(methylsulfonyl)-2-(trifluoromethyl)phenyl]pyrazin-2-amine [Fienberg 2020]; 3-(6-methoxypyridin-3-yl)-5-[4-(methylsulfonyl)phenyl]pyrazin-2-amine [Fienberg 2020]; 3-(6-methoxypyridin-3-yl)-5-[4-(trifluoromethoxy)phenyl]pyrazin-2-amine [Fienberg 2020]; 3-[4-(methylsulfonyl)phenyl]-6-[2-(trifluoromethyl)pyridin-4-yl]imidazo[1,2-b]pyridazine [Fienberg 2020]; 3-[4-(methylsulfonyl)phenyl]-6-[3-(trifluoromethyl)phenyl]imidazo[1,2-b]pyridazine [Fienberg 2020]; 3-[8-(4-methylpiperazin-1-yl)-1,5-naphthyridin-2-yl]benzenesulfonamide [Fienberg 2020, Kandepedu 2018]; 3-[8-(pyridin-4-yl)-1,5-naphthyridin-2-yl]benzenesulfonamide [Fienberg 2020, Kandepedu 2018]; 4-[5-amino-6-[6-(trifluoromethyl)pyridin-3-yl]pyrazin-2-yl]benzoic acid [Fienberg 2020]
Inhibitors (-) in Plasmodium falciparum: 4-[8-(pyridin-4-yl)-1,5-naphthyridin-2-yl]benzenesulfonamide [Fienberg 2020, Kandepedu 2018]; 5-[4-(methylsulfonyl)phenyl]-3-[6-(trifluoromethyl)pyridin-3-yl]pyrazin-2-amine [Fienberg 2020]; 5-[4-(methylsulfonyl)phenyl]-6'-(trifluoromethyl)-3,3'-bipyridin-2-amine (MMV390048) [Fienberg 2020, Kandepedu 2018]; 6-(3-methylphenyl)-3-(6-methylpyridin-3-yl)imidazo[1,2-b]pyridazine [Fienberg 2020]; 6-[3-(methylsulfonyl)phenyl]-3-[4-(methylsulfonyl)phenyl]imidazo[1,2-a]pyridine [Fienberg 2020]; 6-[3-(methylsulfonyl)phenyl]-3-[4-(methylsulfonyl)phenyl]imidazo[1,2-a]pyrimidine [Fienberg 2020]; 6-[3-(methylsulfonyl)phenyl]-3-[4-(methylsulfonyl)phenyl]imidazo[1,2-b]pyridazine [Fienberg 2020]; 6-[4-(cyclopropylsulfonyl)phenyl]-3-[4-(methylsulfonyl)phenyl]imidazo[1,2-b]pyridazine [Fienberg 2020]; N-(4-chlorophenyl)-N-methyl-3-[4-(methylcarbamoyl)phenyl]imidazo[1,2-a]pyrazine-6-carboxamide (KDU691) [Fienberg 2020, Kandepedu 2018]; N-(4-cyanophenyl)-N-methyl-3-[4-(trifluoromethyl)phenyl]imidazo[1,2-a]pyrazine-6-carboxamide (KAI407) [Fienberg 2020]; N-cyclopropyl-8-(pyridin-4-yl)-1,5-naphthyridin-2-amine [Fienberg 2020, Kandepedu 2018]; N-[3-[8-(pyridin-4-yl)-1,5-naphthyridin-2-yl]phenyl]methanesulfonamide [Fienberg 2020, Kandepedu 2018]; [(3R)-3-aminopyrrolidin-1-yl](4-[5-amino-6-[4-(trifluoromethyl)phenyl]pyrazin-2-yl]phenyl)methanone [Fienberg 2020]; [(3S)-3-aminopyrrolidin-1-yl](4-[5-amino-6-[4-(trifluoromethyl)phenyl]pyrazin-2-yl]phenyl)methanone [Fienberg 2020]; BQR695 [Sternberg 2020, Kandepedu 2018]; KDU691 (complete inhibition at 0.01 mM) [Sternberg 2020]; MMV390048 (complete inhibition at 0.01 mM) [Sternberg 2020]; NVP-BGT226 (complete inhibition at 0.01 mM) [Sternberg 2020]; (3R)-1-[3-[8-(pyridin-4-yl)-1,5-naphthyridin-2-yl]benzene-1-sulfonyl]pyrrolidin-3-ol [Kandepedu 2018]; 1-[3-[8-(pyridin-4-yl)-1,5-naphthyridin-2-yl]benzene-1-sulfonyl]piperidin-4-ol [Kandepedu 2018]; 2-(4-methylpiperazin-1-yl)-8-(pyridin-4-yl)-1,5-naphthyridine [Kandepedu 2018]; 2-([3-[8-(pyridin-4-yl)-1,5-naphthyridin-2-yl]phenyl]sulfonyl)ethanol [Kandepedu 2018]; 2-fluoro-5-[8-(pyridin-4-yl)-1,5-naphthyridin-2-yl]benzamide [Kandepedu 2018]; 2-[3-(benzylsulfanyl)phenyl]-8-(pyridin-4-yl)-1,5-naphthyridine [Kandepedu 2018]; 2-[3-(methylsulfonyl)phenyl]-8-(piperazin-1-yl)-1,5-naphthyridine [Kandepedu 2018]; 2-[3-(methylsulfonyl)phenyl]-8-(pyridin-4-yl)-1,5-naphthyridine [Kandepedu 2018]; 2-[3-(piperidine-1-sulfonyl)phenyl]-8-(pyridin-4-yl)-1,5-naphthyridine [Kandepedu 2018]
Inhibitors (-) in Plasmodium falciparum: 2-[3-[(3R,5S)-3,5-dimethylpiperazine-1-sulfonyl]phenyl]-8-(pyridin-4-yl)-1,5-naphthyridine [Kandepedu 2018]; 3-(8-phenyl-1,5-naphthyridin-2-yl)benzenesulfonamide [Kandepedu 2018]; 3-[8-(1H-pyrazol-4-yl)-1,5-naphthyridin-2-yl]benzenesulfonamide [Kandepedu 2018]; 3-[8-(3-fluoropyridin-4-yl)-1,5-naphthyridin-2-yl]benzenesulfonamide [Kandepedu 2018]; 3-[8-(4-benzylpiperazin-1-yl)-1,5-naphthyridin-2-yl]benzene-1-sulfonamide [Kandepedu 2018]; 3-[8-(6-methylpyridin-3-yl)-1,5-naphthyridin-2-yl]benzenesulfonamide [Kandepedu 2018]; 3-[8-(pyridin-3-yl)-1,5-naphthyridin-2-yl]benzenesulfonamide [Kandepedu 2018]; 3-[8-(pyridin-4-yl)-1,5-naphthyridin-2-yl]-N-[2-(pyrrolidin-1-yl)ethyl]benzene-1-sulfonamide [Kandepedu 2018]; 3-[8-(pyridin-4-yl)-1,5-naphthyridin-2-yl]aniline [Kandepedu 2018]; 3-[8-(pyridin-4-yl)-1,5-naphthyridin-2-yl]benzamide [Kandepedu 2018]; 3-[8-[2-(trifluoromethyl)pyridin-4-yl]-1,5-naphthyridin-2-yl]benzenesulfonamide [Kandepedu 2018]; 3-[8-[4-(trifluoromethyl)phenyl]-1,5-naphthyridin-2-yl]benzenesulfonamide [Kandepedu 2018]; 4-fluoro-3-[8-(pyridin-4-yl)-1,5-naphthyridin-2-yl]benzamide [Kandepedu 2018]; 5-[8-(1H-pyrazol-4-yl)-1,5-naphthyridin-2-yl]pyridine-3-sulfonamide (MMV024101) [Kandepedu 2018]; 5-[8-(4-cyanophenyl)-1,5-naphthyridin-2-yl]pyridine-3-sulfonamide [Kandepedu 2018]; 5-[8-(pyridin-4-yl)-1,5-naphthyridin-2-yl]pyridine-3-sulfonamide [Kandepedu 2018]; 5-[8-[4-(trifluoromethoxy)phenyl]-1,5-naphthyridin-2-yl]pyridine-3-sulfonamide [Kandepedu 2018]; 8-(pyridin-4-yl)-2-[3-(pyrrolidin-1-ylsulfonyl)phenyl]-1,5-naphthyridine [Kandepedu 2018]; 8-(pyridin-4-yl)-2-[5-(trifluoromethyl)pyridin-3-yl]-1,5-naphthyridine [Kandepedu 2018]; artesunate [Kandepedu 2018]; BRD73842 [Kandepedu 2018]; Chloroquine [Kandepedu 2018]; KDU691 [Kandepedu 2018]; MMV390048 [Kandepedu 2018]; N,N-dimethyl-8-(pyridin-4-yl)-1,5-naphthyridin-2-amine [Kandepedu 2018]; N-(2-hydroxyethyl)-3-[8-(pyridin-4-yl)-1,5-naphthyridin-2-yl]benzenesulfonamide [Kandepedu 2018]; N-(2-hydroxyethyl)-3-[8-[4-(trifluoromethoxy)phenyl]-1,5-naphthyridin-2-yl]benzene-1-sulfonamide [Kandepedu 2018]; N-(3-aminopropyl)-3-[8-(pyridin-4-yl)-1,5-naphthyridin-2-yl]benzene-1-sulfonamide [Kandepedu 2018]; N-(3-hydroxypropyl)-4-[8-(pyridin-4-yl)-1,5-naphthyridin-2-yl]benzenesulfonamide [Kandepedu 2018]; N-benzyl-3-[8-(pyridin-4-yl)-1,5-naphthyridin-2-yl]benzene-1-sulfonamide [Kandepedu 2018]; N-[(2S)-1-hydroxypropan-2-yl]-3-[8-(pyridin-4-yl)-1,5-naphthyridin-2-yl]benzenesulfonamide [Kandepedu 2018]
Inhibitors (-) in Plasmodium falciparum: N-[(oxetan-3-yl)methyl]-3-[8-(pyridin-4-yl)-1,5-naphthyridin-2-yl]benzene-1-sulfonamide [Kandepedu 2018]; N-[2-(dimethylamino)ethyl]-3-[8-(pyridin-4-yl)-1,5-naphthyridin-2-yl]benzamide [Kandepedu 2018]; N-[2-(morpholin-4-yl)ethyl]-3-[8-(pyridin-4-yl)-1,5-naphthyridin-2-yl]benzene-1-sulfonamide [Kandepedu 2018]; N-[2-(piperidin-1-yl)ethyl]-3-[8-(pyridin-4-yl)-1,5-naphthyridin-2-yl]benzamide [Kandepedu 2018]; N-[2-(pyrrolidin-1-yl)ethyl]-3-[8-[2-(trifluoromethyl)pyridin-4-yl]-1,5-naphthyridin-2-yl]benzene-1-sulfonamide [Kandepedu 2018]; N-[3-(methylsulfonyl)phenyl]-8-(pyridin-4-yl)-1,5-naphthyridin-2-amine [Kandepedu 2018]; N-[8-(pyridin-4-yl)-1,5-naphthyridin-2-yl]methanesulfonamide [Kandepedu 2018]
IC50 in Plasmodium falciparum: 0.0000015 mM for N-(4-chlorophenyl)-N-methyl-3-[4-(methylcarbamoyl)phenyl]imidazo[1,2-a]pyrazine-6-carboxamide (pH and temperature not specified in the publication) [Fienberg 2020]; 0.0000034 mM for 5-[4-(methylsulfonyl)phenyl]-6'-(trifluoromethyl)-3,3'-bipyridin-2-amine (pH and temperature not specified in the publication) [Fienberg 2020]; 0.0000035 mM for 2-[[7-(3,4-dimethoxyphenyl)quinoxalin-2-yl]amino]-N-methylacetamide (pH and temperature not specified in the publication) [Fienberg 2020]; 0.000021 mM for (1'R)-2'-acetyl-N-(2-fluorophenyl)-1'-(hydroxymethyl)-7'-methoxy-1',2',3',9'-tetrahydrospiro[piperidine-4,4'-pyrido[3,4-b]indole]-1-carboxamide (pH and temperature not specified in the publication) [Fienberg 2020]; 0.000023 mM for (4-[5-amino-6-[4-(trifluoromethyl)phenyl]pyrazin-2-yl]phenyl)(piperazin-1-yl)methanone (pH and temperature not specified in the publication) [Fienberg 2020]; 0.00012 mM for N-(4-cyanophenyl)-N-methyl-3-[4-(trifluoromethyl)phenyl]imidazo[1,2-a]pyrazine-6-carboxamide (pH and temperature not specified in the publication) [Fienberg 2020]; 0.000019 mM for N-(2-hydroxyethyl)-3-[8-(pyridin-4-yl)-1,5-naphthyridin-2-yl]benzenesulfonamide (pH and temperature not specified in the publication) [Kandepedu 2018]; 0.00002 mM for N-[2-(pyrrolidin-1-yl)ethyl]-3-[8-[2-(trifluoromethyl)pyridin-4-yl]-1,5-naphthyridin-2-yl]benzene-1-sulfonamide (pH and temperature not specified in the publication) [Kandepedu 2018]; 0.000022 mM for N-(2-hydroxyethyl)-3-[8-(pyridin-4-yl)-1,5-naphthyridin-2-yl]benzenesulfonamide (pH and temperature not specified in the publication) [Kandepedu 2018]; 0.000025 mM for 3-[8-(pyridin-4-yl)-1,5-naphthyridin-2-yl]-N-[2-(pyrrolidin-1-yl)ethyl]benzene-1-sulfonamide (pH and temperature not specified in the publication) [Kandepedu 2018]; 0.000029 mM for 1-[3-[8-(pyridin-4-yl)-1,5-naphthyridin-2-yl]benzene-1-sulfonyl]piperidin-4-ol (pH and temperature not specified in the publication) [Kandepedu 2018]; 0.000031 mM for 3-[8-(pyridin-4-yl)-1,5-naphthyridin-2-yl]-N-[2-(pyrrolidin-1-yl)ethyl]benzene-1-sulfonamide (pH and temperature not specified in the publication) [Kandepedu 2018]; 0.000031 mM for N-benzyl-3-[8-(pyridin-4-yl)-1,5-naphthyridin-2-yl]benzene-1-sulfonamide (pH and temperature not specified in the publication) [Kandepedu 2018]; 0.000046 mM for 2-[3-[(3R,5S)-3,5-dimethylpiperazine-1-sulfonyl]phenyl]-8-(pyridin-4-yl)-1,5-naphthyridine (pH and temperature not specified in the publication) [Kandepedu 2018]
IC50 in Plasmodium falciparum: 0.000046 mM for N-[2-(pyrrolidin-1-yl)ethyl]-3-[8-[2-(trifluoromethyl)pyridin-4-yl]-1,5-naphthyridin-2-yl]benzene-1-sulfonamide (pH and temperature not specified in the publication) [Kandepedu 2018]; 0.00005 mM for N-[2-(morpholin-4-yl)ethyl]-3-[8-(pyridin-4-yl)-1,5-naphthyridin-2-yl]benzene-1-sulfonamide (pH and temperature not specified in the publication) [Kandepedu 2018]; 0.000063 mM for 3-[8-[2-(trifluoromethyl)pyridin-4-yl]-1,5-naphthyridin-2-yl]benzenesulfonamide (pH and temperature not specified in the publication) [Kandepedu 2018]; 0.000065 mM for N-benzyl-3-[8-(pyridin-4-yl)-1,5-naphthyridin-2-yl]benzene-1-sulfonamide (pH and temperature not specified in the publication) [Kandepedu 2018]; 0.000084 mM for 2-([3-[8-(pyridin-4-yl)-1,5-naphthyridin-2-yl]phenyl]sulfonyl)ethanol (pH and temperature not specified in the publication) [Kandepedu 2018]; 0.000084 mM for 3-[8-(6-methylpyridin-3-yl)-1,5-naphthyridin-2-yl]benzenesulfonamide (pH and temperature not specified in the publication) [Kandepedu 2018]; 0.000087 mM for N-[3-[8-(pyridin-4-yl)-1,5-naphthyridin-2-yl]phenyl]methanesulfonamide (pH and temperature not specified in the publication) [Kandepedu 2018]; 0.000091 mM for 3-[8-(3-fluoropyridin-4-yl)-1,5-naphthyridin-2-yl]benzenesulfonamide (pH and temperature not specified in the publication) [Kandepedu 2018]; 0.000102 mM for 3-[8-[2-(trifluoromethyl)pyridin-4-yl]-1,5-naphthyridin-2-yl]benzenesulfonamide (pH and temperature not specified in the publication) [Kandepedu 2018]; 0.000105 mM for 3-[8-(3-fluoropyridin-4-yl)-1,5-naphthyridin-2-yl]benzenesulfonamide (pH and temperature not specified in the publication) [Kandepedu 2018]; 0.00011 mM for N-[3-[8-(pyridin-4-yl)-1,5-naphthyridin-2-yl]phenyl]methanesulfonamide (pH and temperature not specified in the publication) [Kandepedu 2018]; 0.000119 mM for 3-[8-(pyridin-3-yl)-1,5-naphthyridin-2-yl]benzenesulfonamide (pH and temperature not specified in the publication) [Kandepedu 2018]; 0.000122 mM for 3-[8-(pyridin-4-yl)-1,5-naphthyridin-2-yl]benzenesulfonamide (pH and temperature not specified in the publication) [Kandepedu 2018]; 0.000147 mM for 2-[3-(methylsulfonyl)phenyl]-8-(pyridin-4-yl)-1,5-naphthyridine (pH and temperature not specified in the publication) [Kandepedu 2018]; 0.000187 mM for (3R)-1-[3-[8-(pyridin-4-yl)-1,5-naphthyridin-2-yl]benzene-1-sulfonyl]pyrrolidin-3-ol (pH and temperature not specified in the publication) [Kandepedu 2018]; 0.000203 mM for N-[(oxetan-3-yl)methyl]-3-[8-(pyridin-4-yl)-1,5-naphthyridin-2-yl]benzene-1-sulfonamide (pH and temperature not specified in the publication) [Kandepedu 2018]

Enzyme: EC 2.7.1.67: 1-phosphatidylinositol 4-kinase.
Protein in Saccharomyces cerevisiae: studied in [Carman 1992, Flanagan 1992, Nickels 1992, Buxeda 1991, Belunis 1988, Shelton 2003, Strahl 2007, Chang 2005, Balla 2006, Cappell 2011, Dumaresq-Doiron 2010, Graham 2011, Daboussi 2017]; S288c [McKenzie 1983]; phosphatidylinositol 4-kinases, Stt4p and Pik1p [Audhya 2000]; strains YTS68 and YTS153 [Strahl 2005]; three PtdIns 4-kinases: Pik1, Stt4, and Lsb6 [Wang 2012]; genes STT4, PIK1 and LSB6 [Altan-Bonnet 2012]
Names used in Saccharomyces cerevisiae: Lsb6p [Shelton 2003, Balla 2006, Altan-Bonnet 2012]; PI 4-kinase [Shelton 2003, Chang 2005]; type II phosphoinositide 4-kinase [Shelton 2003]; 1-phosphatidyl-1D-myo-inositol 4-phosphotransferase [Strahl 2007]; phosphatidylinositol 4-kinase [Strahl 2007, Strahl 2005, Balla 2006, Cappell 2011, Dumaresq-Doiron 2010, Altan-Bonnet 2012, Graham 2011, Daboussi 2017]; Pik1 [Strahl 2007, Strahl 2005, Cappell 2011, Wang 2012, Graham 2011, Daboussi 2017]; Lsb6 [Chang 2005]; type II phosphatidylinositol 4-kinase [Chang 2005]; PI4K [Strahl 2005, Altan-Bonnet 2012, Graham 2011]; PtdIns 4-kinase [Strahl 2005, Balla 2006, Wang 2012, Altan-Bonnet 2012]; 56 kDa type II PtdIns 4-kinase [Balla 2006]; Pik1p [Balla 2006, Altan-Bonnet 2012]; PIK230 [Balla 2006]; Pik2p [Balla 2006]; Pik4ca [Balla 2006]; PIK4IIalpha [Balla 2006]; PIK4IIbeta [Balla 2006]; PIK4IIIalpha [Balla 2006]; PIK4IIIbeta [Balla 2006]; PIK55 [Balla 2006]; PtdIns 4-kinase beta [Balla 2006]; Stt4p [Balla 2006, Altan-Bonnet 2012]; PI4KIIIalpha [Dumaresq-Doiron 2010]; type III PI4K [Dumaresq-Doiron 2010]
Protein in Plasmodium falciparum: studied in [Fienberg 2020]; PF3D7_0509800 (Q8I406) [Sternberg 2020]; chloroquine sensitive (NF54) strain; multidrug resistant (K1) strain [Kandepedu 2018]

References:
[Carman 1992] Carman, G.M.; Belunis, C.J.; Nickels, J.T. Phosphatidylinositol 4-kinase from yeast (1992), Methods Enzymol., 209, 183-189.
[McKenzie 1983] McKenzie, M.A.; Carman, G.M. Membrane-associated phosphatidylinositol kinase from Saccharomyces cerevisiae (1983), J. Bacteriol., 156, 421-423.
[Flanagan 1992] Flanagan, C.A.; Thorner, J. Purification and characterization of a soluble phosphatidylinositol 4-kinase from the yeast Saccharomyces cerevisiae (1992), J. Biol. Chem., 267, 24117-24125.
[Nickels 1992] Nickels, J.T.; Buxeda, R.J.; Carman, G.M. Purification, characterization, and kinetic analysis of a 55-kDa form of phosphatidylinositol 4-kinase from Saccharomyces cerevisiae (1992), J. Biol. Chem., 267, 16297-16304.
[Buxeda 1991] Buxeda, R.J.; Nickels, J.T.; Belunis, C.J.; Carman, G.M. Phosphatidylinositol 4-kinase from Saccharomyces cerevisiae. Kinetic analysis using Triton X-100/phosphatidylinositol-mixed micelles (1991), J. Biol. Chem., 266, 13859-13865.
[Belunis 1988] Belunis, C.J.; Bae-Lee, M.; Kelley, M.J.; Carman, G.M. Purification and characterization of phosphatidylinositol kinase from Saccharomyces cerevisiae (1988), J. Biol. Chem., 263, 18897-18903.
[Audhya 2000] Audhya, A.; Foti, M.; Emr, S.D. Distinct roles for the yeast phosphatidylinositol 4-kinases, Stt4p and Pik1p, in secretion, cell growth, and organelle membrane dynamics (2000), Mol. Biol. Cell, 11, 2673-2689.
[Shelton 2003] Shelton, S.N.; Barylko, B.; Binns, D.D.; Horazdovsky, B.F.; Albanesi, J.P.; Goodman, J.M. Saccharomyces cerevisiae contains a type II phosphoinositide 4-kinase (2003), Biochem. J., 371, 533-540.
[Strahl 2007] Strahl, T.; Huttner, I.G.; Lusin, J.D.; Osawa, M.; King, D.; Thorner, J.; Ames, J.B. Structural Insights into activation of phosphatidylinositol 4-kinase (Pik1) by yeast frequenin (Frq1) (2007), J. Biol. Chem., 282, 30949-30959.
[Chang 2005] Chang, F.S.; Han, G.S.; Carman, G.M.; Blumer, K.J. A WASp-binding type II phosphatidylinositol 4-kinase required for actin polymerization-driven endosome motility (2005), J. Cell Biol., 171, 133-142.
[Strahl 2005] Strahl, T.; Hama, H.; DeWald, D.B.; Thorner, J. Yeast phosphatidylinositol 4-kinase, Pik1, has essential roles at the Golgi and in the nucleus (2005), J. Cell Biol., 171, 967-979.
[Balla 2006] Balla, A.; Balla, T. Phosphatidylinositol 4-kinases: old enzymes with emerging functions (2006), Trends Cell Biol., 16, 351-361.
[Cappell 2011] Cappell, S.D.; Dohlman, H.G. Selective regulation of MAP kinase signaling by an endomembrane phosphatidylinositol 4-kinase (2011), J. Biol. Chem., 286, 14852-14860.
[Wang 2012] Wang, K.; Yang, Z.; Liu, X.; Mao, K.; Nair, U.; Klionsky, D.J. Phosphatidylinositol 4-kinases are required for autophagic membrane trafficking (2012), J. Biol. Chem., 287, 37964-37972.
[Dumaresq-Doiron 2010] Dumaresq-Doiron, K.; Savard, M.F.; Akam, S.; Costantino, S.; Lefrancois, S. The phosphatidylinositol 4-kinase PI4KIIIalpha is required for the recruitment of GBF1 to Golgi membranes (2010), J. Cell Sci., 123, 2273-2280.
[Altan-Bonnet 2012] Altan-Bonnet, N.; Balla, T. Phosphatidylinositol 4-kinases: hostages harnessed to build panviral replication platforms (2012), Trends Biochem. Sci., 37, 293-302.
[Graham 2011] Graham, T.R.; Burd, C.G. Coordination of Golgi functions by phosphatidylinositol 4-kinases (2011), Trends Cell Biol., 21, 113-121.
[Fienberg 2020] Fienberg, S.; Eyermann, C.J.; Arendse, L.; Basarab, G.S.; McPhail, J.; Burke, J.E.; Chibale, K. Structural Basis for Inhibitor Potency and Selectivity of Plasmodium falciparum Phosphatidylinositol 4-kinase Inhibitors (2020), ACS Infect. Dis., 6, 3048-3063 .
[Sternberg 2020] Sternberg, A.R.; Roepe, P.D. Heterologous expression, purification, and functional analysis of the Plasmodium falciparum phosphatidylinositol 4-kinase IIIbeta (2020), Biochemistry, 59, 2494-2506 .
[Kandepedu 2018] Kandepedu, N.; Gonzalez Cabrera, D.; Eedubilli, S.; Taylor, D.; Brunschwig, C.; Gibhard, L.; Njoroge, M.; Lawrence, N.; Paquet, T.; Eyermann, C.J.; Spangenberg, T.; Basarab, G.S.; Street, L.J.; Chibale, K. Identification, characterization, and optimization of 2,8-disubstituted-1,5-naphthyridines as novel Plasmodium falciparum phosphatidylinositol-4-kinase inhibitors with in vivo efficacy in a humanized mouse model of malaria (2018), J. Med. Chem., 61, 5692-5703 .
[Daboussi 2017] Daboussi, L.; Costaguta, G.; Ghukasyan, R.; Payne, G.S. Conserved role for Gga proteins in phosphatidylinositol 4-kinase localization to the trans-Golgi network (2017), Proc. Natl. Acad. Sci. USA, 114, 3433-3438 .